# Silver nitrate (JP18/USP)
KEGG drug D01730

## Properties
* Formula: Ag. NO3
* Exact mass: 168.8929
* Mol weight: 169.87

## Efficacy
* Disinfectant, Emollient

## Classification
* Anatomical Therapeutic Chemical (ATC) classification > D DERMATOLOGICALS > D08 ANTISEPTICS AND DISINFECTANTS > D08A ANTISEPTICS AND DISINFECTANTS > D08AL Silver compounds > D08AL01 Silver nitrate
* Anatomical Therapeutic Chemical (ATC) classification > S SENSORY ORGANS > S01 OPHTHALMOLOGICALS > S01A ANTIINFECTIVES > S01AX Other antiinfectives > S01AX02 Silver compounds
* Therapeutic category of drugs in Japan > 1  Agents affecting nervous system and sensory organs > 13  Agents affecting sensory organs > 131  Ophthalmic agents > 1319  Others
* Antimicrobials > Antibacterials > Bactericidal action > Silver compound
* Drugs listed in the Japanese Pharmacopoeia > Chemicals

## Comment
* Silver compound
* Therapeutic category: 1319
* ATC code: D08AL01 S01AX02
* Chemical structure group: DG00429
* Product (DG00429): D01730<JP>

## Cross-references
* CAS: 7761-88-8
* PubChem: 7848793
* LigandBox: D01730
* NIKKAJI: J3.110K
